A KEGG ortholog group

Functional classification:
KEGG Orthology (KO) > Not Included in Pathway or Brite > Unclassified: signaling and cellular processes > Signaling proteins

Name of this ortholog: A-kinase anchor protein 7
KEGG ortholog K16524
Symbol: AKAP7

Genes in model organisms:
Homo sapiens (human): AKAP7
Mus musculus (house mouse): Akap7
Rattus norvegicus (rat): Akap7
Danio rerio (zebrafish): akap7

Cross-references:
GO: 0034237

References:
Trotter KW et al. Alternative splicing regulates the subcellular localization of A-kinase anchoring protein 18 isoforms. J Cell Biol 147:1481-92 (1999) PMID:10613906
